T 0070907
Sus scrofa, Comparative Toxicogenomics Database, MeSH C458508

T 0070907 results in decreased expression of protein:
- CLDN1, CLDN3, CLDN4, OCLN (PMID 36596350)

T 0070907 results in decreased expression of mRNA:
- CD36, CLDN4, OCLN (PMID 36596350)

T 0070907 results in increased expression of mRNA:
- PPARG (PMID 36596350)

T 0070907 results in increased expression of protein:
- PPARG (PMID 36596350)

Interactions in context:
- T 0070907 inhibits the reaction [Rosiglitazone inhibits the reaction [deoxynivalenol results in decreased expression of CD36 mRNA]] (PMID 36596350)
- T 0070907 inhibits the reaction [Troglitazone inhibits the reaction [deoxynivalenol results in decreased expression of CD36 mRNA]] (PMID 36596350)
- T 0070907 inhibits the reaction [Rosiglitazone inhibits the reaction [deoxynivalenol results in decreased expression of CLDN3 protein]] (PMID 36596350)
- T 0070907 inhibits the reaction [Troglitazone inhibits the reaction [deoxynivalenol results in decreased expression of CLDN3 protein]] (PMID 36596350)
- T 0070907 inhibits the reaction [Rosiglitazone inhibits the reaction [deoxynivalenol results in decreased expression of CLDN4 protein]] (PMID 36596350)
- T 0070907 inhibits the reaction [Troglitazone inhibits the reaction [deoxynivalenol results in decreased expression of CLDN4 protein]] (PMID 36596350)
- T 0070907 inhibits the reaction [[Rosiglitazone co-treated with deoxynivalenol] results in decreased expression of PPARG protein] (PMID 36596350)
- T 0070907 inhibits the reaction [[Troglitazone co-treated with deoxynivalenol] results in decreased expression of PPARG protein] (PMID 36596350)

Effects on cell and tissue processes:
- T 0070907 results in increased endocytosis, in Jejunum, Epithelial Cells, Cell Line (PMID 36596350)
- [T 0070907 results in increased endocytosis] which results in increased uptake of CLDN4 protein, in Jejunum, Epithelial Cells, Cell Line (PMID 36596350)
- Troglitazone inhibits the reaction [[T 0070907 results in increased endocytosis] which results in increased uptake of CLDN4 protein], in Jejunum, Epithelial Cells, Cell Line (PMID 36596350)
- T 0070907 inhibits the reaction [Rosiglitazone inhibits the reaction [deoxynivalenol results in decreased tight junction organization]], in Jejunum, Epithelial Cells, Cell Line (PMID 36596350)
- T 0070907 inhibits the reaction [Rosiglitazone inhibits the reaction [[deoxynivalenol results in decreased tight junction organization] which results in increased transport of fluorescein isothiocyanate dextran]], in Jejunum, Epithelial Cells, Cell Line (PMID 36596350)
- T 0070907 inhibits the reaction [Troglitazone inhibits the reaction [deoxynivalenol results in decreased tight junction organization]], in Jejunum, Epithelial Cells, Cell Line (PMID 36596350)
- T 0070907 inhibits the reaction [Troglitazone inhibits the reaction [[deoxynivalenol results in decreased tight junction organization] which results in increased transport of fluorescein isothiocyanate dextran]], in Jejunum, Epithelial Cells, Cell Line (PMID 36596350)
